S1P2 pathway

Organism: Homo sapiens
Source: NCI-Nature Pathway Interaction Database s1p_s1p2_pathway

Outcomes:
- chemotaxis: activated by: RAC1/GTP {active, form 1}
- regulation of vascular permeability: activated by: VE-Cadherin (CDH5) {O4'-phospho-L-tyrosine}

Steps (the source gives no order; links and order are inferred where one step's product is used by another):

Step 1: Complex assembly
Inputs: S1P [extracellular region] + G12/G13 [cytoplasm] + S1P2 (S1PR2)
Outputs: S1P/S1P2/G12/G13
Where:
  G12/G13 = complex of G12 (GNA12), G13 (GNA13)
  S1P/S1P2/G12/G13 = complex of G12 (GNA12), G13 (GNA13), S1P, S1P2 (S1PR2)
Evidence (PubMed): 9854026, 10617617
Next: step 2

Step 2
Inputs: RHOA
Outputs: RHOA {active}
Catalyst: S1P/S1P2/G12/G13
Evidence (PubMed): 15240112, 11094076, 12588974, 9854026
Next: step 3, step 12, step 5

Step 3
Inputs: VE-Cadherin (CDH5)
Outputs: VE-Cadherin (CDH5) {O4'-phospho-L-tyrosine}
Catalyst: RHOA {active}
Evidence (PubMed): 17431187
Next: regulation of vascular permeability

Step 4: Complex assembly
Inputs: S1P [extracellular region] + Gi family + S1P2 (S1PR2)
Outputs: S1P/S1P2/Gi
Where:
  Gi family = any of GNAI2, GNAI3, GNAO2, GNAO1, GNAZ, GNAI1
  S1P/S1P2/Gi = complex of Gi family, S1P, S1P2 (S1PR2)
Next: step 8, step 9, step 10, step 5

Step 5
Inputs: Erk1-2
Outputs: Erk1-2-active (MAPK3) {active}
Catalyst: RHOA {active} | S1P/S1P2/Gi
Where:
  Erk1-2 = any of Erk1 (MAPK3), Erk2 (MAPK1)
  Erk1-2-active (MAPK3) {active} = any of Erk1 (MAPK3) {active, O-phospho-L-threonine at 201, O4'-phospho-L-tyrosine at 203}, Erk2 (MAPK1) {active, O-phospho-L-threonine at 182, O4'-phospho-L-tyrosine at 184}
Evidence (PubMed): 12810709, 9854026, 10617617
Next: step 6

Step 6
Inputs: JUN/FOS
Outputs: JUN/FOS {active, form 2}
Compartment: nucleus
Catalyst: Erk1-2-active (MAPK3) {active}
Where:
  JUN/FOS = complex of Jun, Fos
  JUN/FOS {active, form 2} = complex of Jun, Fos
Evidence (PubMed): 10617617
Next: step 7

Step 7
Inputs: ELK1
Outputs: ELK1 {active}
Catalyst: JUN/FOS {active, form 2} [nucleus]
Evidence (PubMed): 10617617

Step 8
Inputs: p38 alpha (MAPK14)
Outputs: p38 alpha (MAPK14) {active, O-phospho-L-threonine at 180, O4'-phospho-L-tyrosine at 182}
Catalyst: S1P/S1P2/Gi
Evidence (PubMed): 9854026

Step 9: Transport
Inputs: Ca2+
Outputs: Ca2+ [cytosol]
Catalyst: S1P/S1P2/Gi
Evidence (PubMed): 11853542, 9854026

Step 10
Inputs: Jnk1 (MAPK8)
Outputs: Jnk1 (MAPK8) {active, O-phospho-L-threonine at 183, O4'-phospho-L-tyrosine at 185}
Catalyst: S1P/S1P2/Gi
Evidence (PubMed): 9854026

Step 11
Inputs: PI3K {form 1}
Outputs: PI3K {active, form 3}
Catalyst: IRS1 {active, O4'-phospho-L-tyrosine}
Where:
  PI3K {form 1} = complex of p110-alpha (PIK3CA), PIK3R1
  PI3K {active, form 3} = complex of p110-alpha (PIK3CA), PIK3R1
Evidence (PubMed): 11094076
Next: step 12

Step 12
Inputs: RAC1/GDP {inactive, form 1}
Outputs: RAC1/GTP {active, form 1}
Catalyst: PI3K {active, form 3}
Negative regulators: RHOA {active}
Where:
  RAC1/GDP {inactive, form 1} = complex of Rac1, GDP
  RAC1/GTP {active, form 1} = complex of Rac1, GTP
Evidence (PubMed): 12588974, 12810709, 9854026
Next: step 13, chemotaxis

Step 13
Inputs: PAK1
Outputs: PAK1 {active}
Compartment: cytosol
Catalyst: RAC1/GTP {active, form 1}
Evidence (PubMed): 11094076

Step 14: Complex assembly
Inputs: S1P [extracellular region] + Gq family + S1P2 (S1PR2)
Outputs: S1P/S1P2/Gq
Where:
  Gq family = any of GNA11, GNAQ, GNA15, GNA14
  S1P/S1P2/Gq = complex of S1P, Gq family, S1P2 (S1PR2)

Members (27): CDH5, ELK1, FOS, GNA11, GNA12, GNA13, GNA14, GNA15, GNAI1, GNAI2, GNAI3, GNAO1, GNAQ, GNAZ, IRS1, JUN, MAPK1, MAPK14, MAPK3, MAPK8, P29777, PAK1, PIK3CA, PIK3R1, RAC1, RHOA, S1PR2